Ortholog: beta-lactamase class D OXA-9
KEGG ortholog K19098
Symbol: blaOXA-9
EC: 3.5.2.6

[Pathways]
- beta-Lactam resistance (map01501)

[Functional classification]
- KEGG Orthology (KO) > Brite Hierarchies > Protein families: signaling and cellular processes > Antimicrobial resistance genes
- Enzymes > 3. Hydrolases > 3.5  Acting on carbon-nitrogen bonds, other than peptide bonds > 3.5.2  In cyclic amides > 3.5.2.6  beta-lactamase
- Antimicrobial resistance genes > Gene variants > beta-Lactamase genes > Class D [MT]
- Antimicrobial resistance: KEGG signatures [br01600.html] > Signature KOs for antimicrobial resistance

[Cross-references]
- COG: COG2602
- GO: 0008800 0008658

[References]
- Tolmasky ME and Crosa JH. Genetic organization of antibiotic resistance genes (aac(6')-Ib, aadA, and oxa9) in the multiresistance transposon Tn1331. Plasmid 29:31-40 (1993) PMID:8382826
